Organism: Plasmodium falciparum 3D7
Source: Malaria Parasite Metabolic Pathways (MPMP)

Roles in the map and the genes that fill them:
- Aos1: PF3D7_1144500 (SUMO-activating enzyme subunit 1)
- E3 SUMO-protein ligase PIAS, putative: PF3D7_1360700
- SUMO: PF3D7_0505800 (small ubiquitin-related modifier)
- Uba2: PF3D7_1237000 (SUMO-activating enzyme subunit 2)
- Ubc9: PF3D7_0915100 (SUMO-conjugating enzyme UBC9)
- Ubc9: PF3D7_1451300 (E3 SUMO-protein ligase NSE2, putative)
- Ulp1: PF3D7_0801700 (sentrin-specific protease 2, putative)
- Ulp1: PF3D7_1233900 (sentrin-specific protease 1)
- Ulp2: PF3D7_0420000 (zinc finger protein, putative)
- Wss1: PF3D7_1009500 (metalloprotease)

Pathway name: Post-translational modification –SUMOylation

Category: Biochemistry > Post-translational - Ubiquitin-dependent processes
